Possible Homo sapiens genes, matched automatically to the figure's text: SSB, ATM, RAD17, HUS1, RAD1, RAD50, MRE11, ATR, MDM2, CDC25C, CDC25A, WEE1, MYT1, CDK2, CDK1

Caption: DNA damage pathways and how CHK1-, WEE1-, or CDK1 inhibitors can synergize with cytarabine to increase its DNA damaging efficacy in AML. Ataxia-telangectasia mutated (ATM) protein kinase is activated in response to ionizing radiation (IR), radiomimetic agents, and agents which cause double-strand DNA breaks (DSBs). Ataxia-telangiectasia-related (ATR) protein kinase is activated by a broader range of genotoxic stimuli that result in single-strand DNA breaks (SSB). In addition, ATM can also activate ATR. Initial sensing of DNA damage can also be mediated by the NBS1-MRE11-RAD50 complex and by RAD17-RAD1-HUS1-RAD9 at the site of DNA breaks. This is followed by phosphorylating CHK2, p53, MDM2 and CHK1, which mediate cell cycle checkpoint responses to arrest the cells until DNA damage is repaired. Activated p53 will induce p21 and the CDC25A protein, which inhibit CDK2 and prevents G1/S transition. Altered phosphorylation (by CHK1) or cytoplasmic sequestration of CDC25C (by 14-3-3σ) will inactivate CDK1/cyclin B preventing cells from entering mitosis. CHK1 also phosphorylates/activates WEE-1, which phosphorylates and inactivates CDK1/cyclin B complex on Tyr15 residue, resulting in cell cycle arrest at G2, allowing time for DNA repair. In AML, treatment with cytarabine (Ara-C) activates the DNA damage pathway through CHK1, which stabilizes stalled replication fork and induces S phase arrest. This will allow DNA damage induced by Ara-C to be repaired. To increase the DNA damaging efficacy of Ara-C the checkpoint pathway can be blocked by a selective CHK1 inhibitor such as MK-8776 that overrides the S-phase checkpoint activation. To overcome the G2/M checkpoint blocking WEE-1 kinase using the selective inhibitor MK-1775 will result in CDK1 activation and cells die due to accumulation of genetic lesions. CHEM, genotoxic chemicals; Rep stress, replication stress; UV, ultra violet radiation.
Paper: Targeting cell cycle regulators in hematologic malignancies. Eiman Aleem, et al. Front Cell Dev Biol. 2015;3:16. PMC4390903, Figure 2
Pathway figure: DNA damage pathways and how CHK1-, WEE1-, or CDK1 inhibitors can synergize with cytarabine to increase its DNA damaging efficacy in AML
